Relations of Homo sapiens BRDT in Comparative Toxicogenomics Database, through Pathway Commons
This database curates links between chemicals and genes. Its gene-to-gene pairs are inferred by rule, often only because both genes are linked to the same chemical, so the cited papers may not show a direct effect.

BRDT is affected by 4,4'-sulfonyldiphenol [PMID 30616060, 31601247]; CGP 52608 [PMID 28238834]; benzo[a]pyrene [PMID 27901495]; fulvestrant [PMID 31601247]; pesticide [PMID 30248838]; quercetin [PMID 15309432]; valproic acid [PMID 28001369].
BRDT is in a complex with RORA.